Pathway figure: Degradation Of RIG-I Following Cytomegalovirus Infection Is Independent Of Apoptosis
Paper: Degradation Of RIG-I Following Cytomegalovirus Infection Is Independent Of Apoptosis. Iain Scott. Microbes Infect. ;11(12):973-979. PMC2741008, Figure 4
Text mining of the figure suggests these Homo sapiens genes: CASP3, CASP1, MAVS, CASP9, CASP7, CASP2, CASP4, CASP6, CASP14, CASP8, CASP5, CASP12, CASP10

Caption: vMIA is expressed early during HCMV infection, protecting host cells from the intrinsic apoptosis pathway, presumably as a mechanism to aid viral replication. However, this protection also prevents the caspase-mediated cleavage of RIG-I and MAVS, leaving this interferon pathway intact. As such, expression of an unknown protein may degrade RIG-I to help abrogate this immune response and aid HCMV persistence.
